Pathway: tRNA-queuosine biosynthesis
Organism: Leptospira interrogans serogroup Icterohaemorrhagiae serovar Lai (strain 56601)

Class: tRNA modification

Member: NADPH-dependent 7-cyano-7-deazaguanine reductase, gene queF (LA_2085), UniProt Q8F4F6, EC 1.7.1.13
  7-aminomethyl-7-carbaguanine + 2 NADP(+) = 7-cyano-7-carbaguanine + 2 NADPH + 3 H(+) [RHEA:13409]
  Location: Cytoplasm
  Evidence for the pathway: by sequence model
Member: Queuine tRNA-ribosyltransferase, gene tgt (LA_3095), UniProt Q8CXS3, EC 2.4.2.29
  7-aminomethyl-7-carbaguanine + guanosine(34) in tRNA = 7-aminomethyl-7-carbaguanosine(34) in tRNA + guanine [RHEA:24104]
  Cofactors: Zn(2+)
  Function: Catalyzes the base-exchange of a guanine (G) residue with the queuine precursor 7-aminomethyl-7-deazaguanine (PreQ1) at position 34 (anticodon wobble position) in tRNAs with GU(N) anticodons (tRNA-Asp, -Asn, -His and -Tyr). Catalysis occurs through a double-displacement mechanism. The nucleophile active site attacks the C1' of nucleotide 34 to detach the guanine base from the RNA, forming a covalent enzyme-RNA intermediate. The proton acceptor active site deprotonates the incoming PreQ1, allowing a nucleophilic attack on the C1' of the ribose to form the product. After dissociation, two additional enzymatic reactions on the tRNA convert PreQ1 to queuine (Q), resulting in the hypermodified nucleoside queuosine (7-(((4,5-cis-dihydroxy-2-cyclopenten-1-yl)amino)methyl)-7-deazaguanosine).
  Evidence for the pathway: by sequence model
